N(7)-methylguanine-tRNA biosynthesis in Shigella sonnei (strain Ss046)

Class: tRNA modification

Member: tRNA (guanine-N(7)-)-methyltransferase, gene trmB (SSON_3236), UniProt Q3YXE7, EC 2.1.1.33
  guanosine(46) in tRNA + S-adenosyl-L-methionine = N(7)-methylguanosine(46) in tRNA + S-adenosyl-L-homocysteine [RHEA:42708]
  Function: Catalyzes the formation of N(7)-methylguanine at position 46 (m7G46) in tRNA.
  Evidence for the pathway: by sequence model
